# Rho guanine nucleotide exchange factor 17
KEGG ortholog K20689
Symbol: ARHGEF17

## Functional classification
* KEGG Orthology (KO) > Brite Hierarchies > Protein families: genetic information processing > Membrane trafficking
* Membrane trafficking > Others > Rho GTPase associated proteins > Rho guanine nucleotide exchange factors (GEFs)

## Genes in model organisms
* Homo sapiens (human): ARHGEF17
* Mus musculus (house mouse): Arhgef17
* Drosophila melanogaster (fruit fly): CG43102
* Caenorhabditis elegans (nematode): osg-1
* Rattus norvegicus (rat): Arhgef17
* Danio rerio (zebrafish): arhgef17, 110438079

## Cross-references
* GO: 0005089

## References
* Rumenapp U et al. A mammalian Rho-specific guanine-nucleotide exchange factor (p164-RhoGEF) without a pleckstrin homology domain. Biochem J 366:721-8 (2002) PMID:12071859
